Selenocysteinyl-tRNA(Sec) biosynthesis in Rhizobium etli (strain CIAT 652)

Class: Aminoacyl-tRNA biosynthesis

Sub-pathway: L-seryl-tRNA(Sec) from L-serine and tRNA(Sec)
Step 1 of 1: Serine--tRNA ligase, gene serS (RHECIAT_CH0001912), UniProt B3PXU3, EC 6.1.1.11
  tRNA(Ser) + L-serine + ATP = L-seryl-tRNA(Ser) + AMP + diphosphate + H(+) [RHEA:12292]
  tRNA(Sec) + L-serine + ATP = L-seryl-tRNA(Sec) + AMP + diphosphate + H(+) [RHEA:42580]
  Location: Cytoplasm
  Function: Catalyzes the attachment of serine to tRNA(Ser). Is also able to aminoacylate tRNA(Sec) with serine, to form the misacylated tRNA L-seryl-tRNA(Sec), which will be further converted into selenocysteinyl-tRNA(Sec).
  Evidence for the pathway: by sequence model
